Regulation of heart morphogenesis enabled by rangrf Drer
GO-CAM causal activity model. Organism: Danio rerio.

Activities:
1. activity of rangrf [mutant phenotype: PMID 33032360]
   is causally upstream of or within regulation of heart morphogenesis [mutant phenotype: PMID 33032360]
2. activity of rangrf [mutant phenotype: PMID 33032360]
   is causally upstream of or within regulation of heart looping [mutant phenotype: PMID 33032360]
3. activity of rangrf [mutant phenotype: PMID 33032360]
   is causally upstream of or within atrioventricular canal morphogenesis [mutant phenotype: PMID 33032360]
Other statements:
- atrioventricular canal morphogenesis
- molecular_function
- rangrf
- regulation of heart looping
- regulation of heart morphogenesis

Gene products: rangrf